# Isepamicin sulfate (JP19)
KEGG drug D01826
Also called: Isepacin (TN)

Properties
* Formula: C22H43N5O12. xH2SO4

Efficacy
* Antibacterial, Protein biosynthesis inhibitor

Targets
* 30S ribosomal subunit

Pathways of the targets
* Ribosome (ko03010)

Class
* Antibacterial
* DG01447  Aminoglycoside antibiotic

Classification
* Anatomical Therapeutic Chemical (ATC) classification > J ANTIINFECTIVES FOR SYSTEMIC USE > J01 ANTIBACTERIALS FOR SYSTEMIC USE > J01G AMINOGLYCOSIDE ANTIBACTERIALS > J01GB Other aminoglycosides > J01GB11 Isepamicin
* Therapeutic category of drugs in Japan > 6  Agents against pathologic organisms and parasites > 61  Antibiotics > 612  Acting mainly on gram-negative bacteria > 6123  Amino sugars
* Drug groups > Antibacterial > DG01447  Aminoglycoside antibiotic > DG00613  Isepamicin
* Drug classes > Antibacterial > DG01447  Aminoglycoside antibiotic
* Antimicrobials > Antibacterials > Protein biosynthesis inhibitor > Aminoglycoside
* Drugs listed in the Japanese Pharmacopoeia > Chemicals

Comment
* Therapeutic category: 6123
* ATC code: J01GB11
* Chemical structure group: DG00613
* Product (DG00613): D01826<JP>

Cross-references
* CAS: 67814-76-0
* PubChem: 7848888
* ChEBI: 31722
* LigandBox: D01826
* J-GLOBAL: J245.543I
